MYH6: pathway-derived functional interactions
Reactome functional interaction network. Organism: Homo sapiens.

- MYH6 acts on [catalysis, same complex, shared input] ACTN2, ACTN3, DES, DMD, MYBPC1, MYBPC2, MYBPC3, NEB, TCAP, TMOD1, TNNC1, TNNC2, TNNI1, TNNI2, TNNI3, TNNT1, TNNT2, TNNT3, TPM1, TPM2, TPM3, TPM4, TTN, VIM.
- MYH6 acts on and is acted on by [catalysis, same complex, shared input] MYL1, MYL2, MYL3, MYL4.
- MYH6 acts on and is acted on by [catalysis, shared input] MYH3, MYH8.
- MYH6 is acted on by [catalysis] NFATC1, NFATC2, NFATC3, NFATC4.
- MYH6 is acted on by [expression control] RARA.
- MYH6 is functionally linked, without direction, to [same complex, shared input] ACTA1, ACTA2, ACTB, ACTBL2, ACTC1, ACTG1, ACTG2, ACTR1A, ACTR1B.